# KCa2.3
Class: voltage-gated ion channel
Family: Calcium- and sodium-activated potassium channels (KCa, KNa)
Genes: human KCNN3; mouse Kcnn3; rat Kcnn3

Ligands:
Endogenous: Ca2+ (activator, agonist; pEC50 6.2; rat; PMID 11245600)
Approved drug: riluzole (activator, agonist; pEC50 4.9; human; PMID 18955585)
Approved drug: riluzole (activator, agonist; rat; PMID 11378158)
Approved drug: tetrandrine (channel blocker, inhibition; pKi 6.3; human; PMID 38352826)
Approved drug: tubocurarine (channel blocker, antagonist; pIC50 3.7-4.5; human; PMID 11369031, 14978258)
Ca2+ (activator, agonist; pEC50 6.0-6.5; human; PMID 9774106, 17486140, 14978258)
CyPPA (activator, agonist; pEC50 5.3; human; PMID 17486140)
DC-EBIO (activator, agonist; pEC50 4.9; human; PMID 17584055)
EBIO (activator, agonist; rat; PMID 11378158)
EBIO (activator, agonist; pEC50 3.8; human; PMID 14978258, 20359520)
NS13001 (activator, agonist; pEC50 6.8; mouse; PMID 23102227)
NS309 (activator, agonist; human; PMID 15471565, 20359520)
SKA-31 (activator, agonist; pEC50 5.5; human; PMID 18955585)
AP14145 (channel blocker; pIC50 6.0; human; PMID 28925012)
AP30663 (channel blocker; pIC50 6.0; human; PMID 32477117, 38092897)
Lei-Dab7 (channel blocker, antagonist; pKd 8.4; human; PMID 11527975)
P05 (channel blocker, antagonist; pIC50 7.6; human; PMID 11527975)
UCL1684 (channel blocker, antagonist; pIC50 8.2; rat; PMID 11533126)
UCL1848 (channel blocker, antagonist; pIC50 8.7; rat; PMID 11533126)
apamin (channel blocker, antagonist; pIC50 8.6; rat; PMID 11245600, 11533126, 36188602)
dequalinium (channel blocker, antagonist; pIC50 4.5; human; PMID 11369031)
leiurotoxin I (channel blocker, antagonist; pIC50 8.1; rat; PMID 11533126)
leiurotoxin I (channel blocker, antagonist; pIC50 8.7-9.0; human; PMID 11527975, 14978258)
tamapin (channel blocker, antagonist; pIC50 8.8; rat; PMID 12239213)
tetraethylammonium (channel blocker; pIC50 2.7; human; PMID 20359520)
NS11757 (gating inhibitor; pKd 8.1; rat; PMID 18998663)
NS8593 (gating inhibitor, antagonist; pIC50 6.1; human; PMID 16926279)
RA-2 (gating inhibitor, antagonist; pIC50 7.7; human; PMID 25468883)
UCL1684 (inhibitor; pIC50 8.0-9.0; human; PMID 11278890, 20359520)